# Shoyosan
KEGG drug D09117

Properties:
- Component: Japanese angelica root, Peony root, Poria sclerotium, (Atractylodes rhizome | Atractylodes lancea rhizome), Bupleurum root, Glycyrrhiza, Dry ginger, Peppermint

Efficacy:
- Analeptic, Emmenagogue, Sedative

Classification:
- Classification of Japanese OTC drugs > Kampo preparations > 78 Kampo formulas (210 formulas)
- Risk category of Japanese OTC drugs > Second-class OTC drugs > TCM formulas > Shoyosan
- Traditional Chinese Medicine in Japan > Formulas > Formulas for Qi > Sedative formulas

Cross-references:
- PubChem: 96025797
